Source: MetaCyc pathway diagram

Processes:
1. H2O + deethylsimazine => chloride + H+ + N-ethylammeline
   catalysed by: TrzA (inhibited by simazine, atrazine)
2. N-ethylammeline + H2O + H+ => ammonium + N-ethylammelide

Pathway name: deethylsimazine degradation

Identifier: PWY-5726
